retinylglucuronide
Homo sapiens, Comparative Toxicogenomics Database, MeSH C067655

Effects on cell and tissue processes:
- [epigallocatechin gallate affects regulation of cellular metabolic process] which results in increased abundance of retinylglucuronide, in HT29 Cells (PMID 32512070)
